A compound

## Properties
- Formula: C5H8O
- Exact mass: 84.0575
- Mol weight: 84.1164

## Reactions
- 2-(Glutathion-S-yl)-2-methylbut-3-en-1-ol <=> this compound + Glutathione (R11411, EC 4.4.1.34)

Name of this compound: (3R)-3,4-Epoxy-3-methylbut-1-ene
KEGG compound C21373

## Cross-references
- PubChem: 319902603
